# Dibucaine (PW126661)

Organism: Homo sapiens
Category: Drug Action

## Description
Dibucaine is an amide anesthetic used for local and regional anesthesia , it is one of the most potent and toxic long acting local anesthetics it is restricted mainly to spinal anesthesia. The mechanism of action is by blocking the initiation and conduction of nerve impulses, it disturbs the neuronal membrane permeabillity to sodium ions by inhibiting the sodium channel. By binding of dibucaine to the membrane it stabilizes it and inhibits the depolarization thus resulting in a failure to propagate an action potential and blocks conduction. Dibucaine ionized forms (salts) are not absorbed through intact skin, although nonionized (bases) and ionized forms are absorbed into the circulation if the skin is abraded. If too much dibucaine is administered this can lead to overdose, this can be seen through the following symptoms convulsions, hypoxia, acidosis, bradycardia, arrhythmias and cardiac arrest.

## Proteins
Voltage-dependent P/Q-type calcium channel subunit alpha-1A (CACNA1A, O00555); Voltage-dependent L-type calcium channel subunit beta-1 (CACNB1, Q02641); Voltage-dependent calcium channel subunit alpha-2/delta-2 (CACNA2D2, Q9NY47); Ryanodine receptor 2 (RYR2, Q92736); Tropomyosin alpha-1 chain (TPM1, P09493); Tropomyosin beta chain (TPM2, P07951); Sodium channel protein type 5 subunit alpha (SCN5A, Q14524); Potassium voltage-gated channel subfamily D member 3 (KCND3, Q9UK17); Kv channel-interacting protein 2 (KCNIP2, Q9NS61); Potassium voltage-gated channel subfamily E member 2 (KCNE2, Q9Y6J6); Potassium voltage-gated channel subfamily H member 2 (KCNH2, Q12809); Putative Dol-P-Glc:Glc(2)Man(9)GlcNAc(2)-PP-Dol alpha-1,2-glucosyltransferase (ALG10B, Q5I7T1); Potassium voltage-gated channel subfamily KQT member 1 (KCNQ1, P51787); Potassium voltage-gated channel subfamily E member 1 (KCNE1, P15382); ATP-binding cassette sub-family C member 8 (ABCC8, Q09428); ATP-sensitive inward rectifier potassium channel 8 (KCNJ8, Q15842); ATP-sensitive inward rectifier potassium channel 11 (KCNJ11, Q14654); ATP-binding cassette sub-family C member 9 (ABCC9, O60706); Inward rectifier potassium channel 2 (KCNJ2, P63252); Inward rectifier potassium channel 4 (KCNJ4, P48050); Potassium voltage-gated channel subfamily A member 5 (KCNA5, P22460); Disks large homolog 1 (DLG1, Q12959); G protein-activated inward rectifier potassium channel 1 (KCNJ3, P48549); G protein-activated inward rectifier potassium channel 4 (KCNJ5, P48544); Potassium channel subfamily K member 1 (KCNK1, O00180); Potassium/sodium hyperpolarization-activated cyclic nucleotide-gated channel 4 (HCN4, Q9Y3Q4); Voltage-dependent T-type calcium channel subunit alpha-1H (CACNA1H, O95180); Voltage-dependent T-type calcium channel subunit alpha-1G (CACNA1G, O43497); cAMP-dependent protein kinase catalytic subunit alpha (PRKACA, P17612); cAMP-dependent protein kinase type I-alpha regulatory subunit (PRKAR1A, P10644)

## Compounds and other labels in the diagram
Dibucaine; Sodium; Troponin

## References
PMID 30000813, PMID 8873993, PMID 19010585